1,2-Dimethylhydrazine (part 14 of 21)
Mus musculus, Comparative Toxicogenomics Database, MeSH D019813

- [1,2-Dimethylhydrazine co-treated with Folic Acid] results in decreased expression of PELP1 mRNA (PMID 22206623)
- [1,2-Dimethylhydrazine co-treated with Folic Acid] results in increased expression of PENK mRNA (PMID 22206623)
- [1,2-Dimethylhydrazine co-treated with Folic Acid] results in decreased expression of PEPD mRNA (PMID 22206623)
- [1,2-Dimethylhydrazine co-treated with Folic Acid] results in increased expression of PER1 mRNA (PMID 22206623)
- [1,2-Dimethylhydrazine co-treated with Folic Acid] results in decreased expression of PERP mRNA (PMID 22206623)
- Folic Acid inhibits the reaction [1,2-Dimethylhydrazine results in increased expression of PES1 mRNA] (PMID 22206623)
- [1,2-Dimethylhydrazine co-treated with Folic Acid] results in decreased expression of PEX13 mRNA (PMID 22206623)
- [1,2-Dimethylhydrazine co-treated with Folic Acid] results in decreased expression of PEX16 mRNA (PMID 22206623)
- Folic Acid inhibits the reaction [1,2-Dimethylhydrazine results in increased expression of PEX19 mRNA] (PMID 22206623)
- Folic Acid inhibits the reaction [1,2-Dimethylhydrazine results in increased expression of PEX26 mRNA] (PMID 22206623)
- [1,2-Dimethylhydrazine co-treated with Folic Acid] results in increased expression of PEX5 mRNA (PMID 22206623)
- Folic Acid inhibits the reaction [1,2-Dimethylhydrazine results in increased expression of PEX6 mRNA] (PMID 22206623)
- [1,2-Dimethylhydrazine co-treated with Folic Acid] results in decreased expression of PEX7 mRNA (PMID 22206623)
- Folic Acid inhibits the reaction [1,2-Dimethylhydrazine results in increased expression of PFDN2 mRNA] (PMID 22206623)
- [1,2-Dimethylhydrazine co-treated with Folic Acid] results in decreased expression of PFDN6 mRNA (PMID 22206623)
- [1,2-Dimethylhydrazine co-treated with Folic Acid] results in decreased expression of PFKFB4 mRNA (PMID 22206623)
- [1,2-Dimethylhydrazine co-treated with Folic Acid] results in decreased expression of PFKL mRNA (PMID 22206623)
- [1,2-Dimethylhydrazine co-treated with Folic Acid] results in decreased expression of PFKM mRNA (PMID 22206623)
- Folic Acid inhibits the reaction [1,2-Dimethylhydrazine results in increased expression of PFN1 mRNA] (PMID 22206623)
- [1,2-Dimethylhydrazine co-treated with Folic Acid] results in increased expression of PFN2 mRNA (PMID 22206623)
- [1,2-Dimethylhydrazine co-treated with Folic Acid] results in decreased expression of PGAM1 mRNA (PMID 22206623)
- [1,2-Dimethylhydrazine co-treated with Folic Acid] results in decreased expression of PGAP2 mRNA (PMID 22206623)
- [1,2-Dimethylhydrazine co-treated with Folic Acid] results in decreased expression of PGAP3 mRNA (PMID 22206623)
- [1,2-Dimethylhydrazine co-treated with Folic Acid] results in decreased expression of PGAP4 mRNA (PMID 22206623)
- [1,2-Dimethylhydrazine co-treated with Folic Acid] results in decreased expression of PGAP6 mRNA (PMID 22206623)
- Folic Acid inhibits the reaction [1,2-Dimethylhydrazine results in increased expression of PGD mRNA] (PMID 22206623)
- [1,2-Dimethylhydrazine co-treated with Folic Acid] results in decreased expression of PGGHG mRNA (PMID 22206623)
- [1,2-Dimethylhydrazine co-treated with Folic Acid] results in decreased expression of PGK1 mRNA (PMID 22206623)
- [1,2-Dimethylhydrazine co-treated with Folic Acid] results in decreased expression of PGLS mRNA (PMID 22206623)
- Folic Acid inhibits the reaction [1,2-Dimethylhydrazine results in increased expression of PGLYRP1 mRNA] (PMID 22206623)
- [1,2-Dimethylhydrazine co-treated with Folic Acid] results in decreased expression of PGM3 mRNA (PMID 22206623)
- Folic Acid inhibits the reaction [1,2-Dimethylhydrazine results in decreased expression of PGM5 mRNA] (PMID 22206623)
- [1,2-Dimethylhydrazine co-treated with Folic Acid] results in decreased expression of PGP mRNA (PMID 22206623)
- [1,2-Dimethylhydrazine co-treated with Folic Acid] results in decreased expression of PGRMC1 mRNA (PMID 22206623)
- [1,2-Dimethylhydrazine co-treated with Folic Acid] results in decreased expression of PGRMC2 mRNA (PMID 22206623)
- Folic Acid inhibits the reaction [1,2-Dimethylhydrazine results in decreased expression of PHACTR4 mRNA] (PMID 22206623)
- [1,2-Dimethylhydrazine co-treated with Folic Acid] results in decreased expression of PHB1 mRNA (PMID 22206623)
- Folic Acid inhibits the reaction [1,2-Dimethylhydrazine results in increased expression of PHB2 mRNA] (PMID 22206623)
- [1,2-Dimethylhydrazine co-treated with Folic Acid] results in decreased expression of PHETA1 mRNA (PMID 22206623)
- [1,2-Dimethylhydrazine co-treated with Folic Acid] results in decreased expression of PHF10 mRNA (PMID 22206623)
- [1,2-Dimethylhydrazine co-treated with Folic Acid] results in decreased expression of PHF13 mRNA (PMID 22206623)
- Folic Acid inhibits the reaction [1,2-Dimethylhydrazine results in increased expression of PHF14 mRNA] (PMID 22206623)
- [1,2-Dimethylhydrazine co-treated with Folic Acid] results in decreased expression of PHF23 mRNA (PMID 22206623)
- [1,2-Dimethylhydrazine co-treated with Folic Acid] results in decreased expression of PHF5A mRNA (PMID 22206623)
- [1,2-Dimethylhydrazine co-treated with Folic Acid] results in increased expression of PHF6 mRNA (PMID 22206623)
- [1,2-Dimethylhydrazine co-treated with Folic Acid] results in increased expression of PHF7 mRNA (PMID 22206623)
- [1,2-Dimethylhydrazine co-treated with Folic Acid] results in decreased expression of PHF8 mRNA (PMID 22206623)
- Folic Acid inhibits the reaction [1,2-Dimethylhydrazine results in increased expression of PHGDH mRNA] (PMID 22206623)
- Folic Acid inhibits the reaction [1,2-Dimethylhydrazine results in increased expression of PHLDA1 mRNA] (PMID 22206623)
- Folic Acid inhibits the reaction [1,2-Dimethylhydrazine results in increased expression of PHLDA3 mRNA] (PMID 22206623)
- [1,2-Dimethylhydrazine co-treated with Folic Acid] results in increased expression of PHLDB2 mRNA (PMID 22206623)
- [1,2-Dimethylhydrazine co-treated with Folic Acid] results in decreased expression of PHPT1 mRNA (PMID 22206623)
- [1,2-Dimethylhydrazine co-treated with Folic Acid] results in decreased expression of PHRF1 mRNA (PMID 22206623)
- [1,2-Dimethylhydrazine co-treated with Folic Acid] results in decreased expression of PHYH mRNA (PMID 22206623)
- [1,2-Dimethylhydrazine co-treated with Folic Acid] results in decreased expression of PI4K2A mRNA (PMID 22206623)
- [1,2-Dimethylhydrazine co-treated with Folic Acid] results in decreased expression of PI4K2B mRNA (PMID 22206623)
- Folic Acid inhibits the reaction [1,2-Dimethylhydrazine results in decreased expression of PICALM mRNA] (PMID 22206623)
- [1,2-Dimethylhydrazine co-treated with Folic Acid] results in increased expression of PIEZO1 mRNA (PMID 22206623)
- [1,2-Dimethylhydrazine co-treated with Folic Acid] results in decreased expression of PIGF mRNA (PMID 22206623)
- [1,2-Dimethylhydrazine co-treated with Folic Acid] results in decreased expression of PIGS mRNA (PMID 22206623)
- Folic Acid inhibits the reaction [1,2-Dimethylhydrazine results in decreased expression of PIGT mRNA] (PMID 22206623)
- [1,2-Dimethylhydrazine co-treated with Folic Acid] results in decreased expression of PIGX mRNA (PMID 22206623)
- [1,2-Dimethylhydrazine co-treated with Folic Acid] results in decreased expression of PIGYL mRNA (PMID 22206623)
- [1,2-Dimethylhydrazine co-treated with Folic Acid] results in increased expression of PIGZ mRNA (PMID 22206623)
- [1,2-Dimethylhydrazine co-treated with Folic Acid] results in decreased expression of PIK3R2 mRNA (PMID 22206623)
- [1,2-Dimethylhydrazine co-treated with Folic Acid] results in decreased expression of PIM3 mRNA (PMID 22206623)
- [1,2-Dimethylhydrazine co-treated with Folic Acid] results in decreased expression of PIN4 mRNA (PMID 22206623)
- [1,2-Dimethylhydrazine co-treated with Folic Acid] results in decreased expression of PIP4K2C mRNA (PMID 22206623)
- [1,2-Dimethylhydrazine co-treated with Folic Acid] results in decreased expression of PISD-PS3 mRNA (PMID 22206623)
- [1,2-Dimethylhydrazine co-treated with Folic Acid] results in decreased expression of PITHD1 mRNA (PMID 22206623)
- [1,2-Dimethylhydrazine co-treated with Folic Acid] results in decreased expression of PITPNM1 mRNA (PMID 22206623)
- Folic Acid inhibits the reaction [1,2-Dimethylhydrazine results in decreased expression of PITX3 mRNA] (PMID 22206623)
- [1,2-Dimethylhydrazine co-treated with Folic Acid] results in increased expression of PKD2 mRNA (PMID 22206623)
- [1,2-Dimethylhydrazine co-treated with Folic Acid] results in increased expression of PKN1 mRNA (PMID 22206623)
- [1,2-Dimethylhydrazine co-treated with Folic Acid] results in decreased expression of PKP1 mRNA (PMID 22206623)
- [1,2-Dimethylhydrazine co-treated with Folic Acid] results in decreased expression of PKP2 mRNA (PMID 22206623)
- [1,2-Dimethylhydrazine co-treated with Folic Acid] results in decreased expression of PKP4 mRNA (PMID 22206623)
- [1,2-Dimethylhydrazine co-treated with Folic Acid] results in decreased expression of PLA2G4A mRNA (PMID 22206623)
- [1,2-Dimethylhydrazine co-treated with Folic Acid] results in decreased expression of PLAC8 mRNA (PMID 22206623)
- [1,2-Dimethylhydrazine co-treated with Folic Acid] results in decreased expression of PLAC9 mRNA (PMID 22206623)
- [1,2-Dimethylhydrazine co-treated with Folic Acid] results in decreased expression of PLCH2 mRNA (PMID 22206623)
- [1,2-Dimethylhydrazine co-treated with Folic Acid] results in decreased expression of PLCL2 mRNA (PMID 22206623)
- [1,2-Dimethylhydrazine co-treated with Folic Acid] results in increased expression of PLEK mRNA (PMID 22206623)
- [1,2-Dimethylhydrazine co-treated with Folic Acid] results in decreased expression of PLEKHA3 mRNA (PMID 22206623)
- Folic Acid inhibits the reaction [1,2-Dimethylhydrazine results in increased expression of PLEKHA4 mRNA] (PMID 22206623)
- Folic Acid inhibits the reaction [1,2-Dimethylhydrazine results in decreased expression of PLEKHA5 mRNA] (PMID 22206623)
- Folic Acid inhibits the reaction [1,2-Dimethylhydrazine results in increased expression of PLEKHA6 mRNA] (PMID 22206623)
- Folic Acid inhibits the reaction [1,2-Dimethylhydrazine results in decreased expression of PLEKHA8 mRNA] (PMID 22206623)
- [1,2-Dimethylhydrazine co-treated with Folic Acid] results in decreased expression of PLEKHB1 mRNA (PMID 22206623)
- [1,2-Dimethylhydrazine co-treated with Folic Acid] results in decreased expression of PLEKHB2 mRNA (PMID 22206623)
- [1,2-Dimethylhydrazine co-treated with Folic Acid] results in decreased expression of PLEKHF2 mRNA (PMID 22206623)
- [1,2-Dimethylhydrazine co-treated with Folic Acid] results in decreased expression of PLEKHG3 mRNA (PMID 22206623)
- [1,2-Dimethylhydrazine co-treated with Folic Acid] results in decreased expression of PLEKHG6 mRNA (PMID 22206623)
- Folic Acid inhibits the reaction [1,2-Dimethylhydrazine results in decreased expression of PLEKHH1 mRNA] (PMID 22206623)
- [1,2-Dimethylhydrazine co-treated with Folic Acid] results in decreased expression of PLEKHH3 mRNA (PMID 22206623)
- [1,2-Dimethylhydrazine co-treated with Folic Acid] results in decreased expression of PLEKHM1 mRNA (PMID 22206623)
- Folic Acid inhibits the reaction [1,2-Dimethylhydrazine results in decreased expression of PLEKHM3 mRNA] (PMID 22206623)
- [1,2-Dimethylhydrazine co-treated with Folic Acid] results in decreased expression of PLET1 mRNA (PMID 22206623)
- [1,2-Dimethylhydrazine co-treated with Folic Acid] results in decreased expression of PLGRKT mRNA (PMID 22206623)
- [1,2-Dimethylhydrazine co-treated with Folic Acid] results in decreased expression of PLIN2 mRNA (PMID 22206623)
- [1,2-Dimethylhydrazine co-treated with Folic Acid] results in decreased expression of PLIN3 mRNA (PMID 22206623)
- [1,2-Dimethylhydrazine co-treated with Folic Acid] results in decreased expression of PLP2 mRNA (PMID 22206623)
- [1,2-Dimethylhydrazine co-treated with Folic Acid] results in decreased expression of PLPP1 mRNA (PMID 22206623)
- [1,2-Dimethylhydrazine co-treated with Folic Acid] results in decreased expression of PLPP3 mRNA (PMID 22206623)
- [1,2-Dimethylhydrazine co-treated with Folic Acid] results in decreased expression of PLPP5 mRNA (PMID 22206623)
- [1,2-Dimethylhydrazine co-treated with Folic Acid] results in decreased expression of PLRG1 mRNA (PMID 22206623)
- [1,2-Dimethylhydrazine co-treated with Folic Acid] results in decreased expression of PLS3 mRNA (PMID 22206623)
- [1,2-Dimethylhydrazine co-treated with Folic Acid] results in decreased expression of PLSCR1 mRNA (PMID 22206623)
- [1,2-Dimethylhydrazine co-treated with Folic Acid] results in increased expression of PLSCR3 mRNA (PMID 22206623)
- Folic Acid inhibits the reaction [1,2-Dimethylhydrazine results in increased expression of PLVAP mRNA] (PMID 22206623)
- [1,2-Dimethylhydrazine co-treated with Folic Acid] results in increased expression of PLXNB2 mRNA (PMID 22206623)
- [1,2-Dimethylhydrazine co-treated with Folic Acid] results in decreased expression of PMF1 mRNA (PMID 22206623)
- Folic Acid inhibits the reaction [1,2-Dimethylhydrazine results in increased expression of PMM1 mRNA] (PMID 22206623)
- [1,2-Dimethylhydrazine co-treated with Folic Acid] results in decreased expression of PMP22 mRNA (PMID 22206623)
- [1,2-Dimethylhydrazine co-treated with Folic Acid] results in decreased expression of PMPCA mRNA (PMID 22206623)
- [1,2-Dimethylhydrazine co-treated with Folic Acid] results in decreased expression of PMPCB mRNA (PMID 22206623)
- [1,2-Dimethylhydrazine co-treated with Folic Acid] results in increased expression of PNISR mRNA (PMID 22206623)
- [1,2-Dimethylhydrazine co-treated with Folic Acid] results in decreased expression of PNKD mRNA (PMID 22206623)
- Folic Acid inhibits the reaction [1,2-Dimethylhydrazine results in increased expression of PNKP mRNA] (PMID 22206623)
- [1,2-Dimethylhydrazine co-treated with Folic Acid] results in decreased expression of PNN mRNA (PMID 22206623)
- [1,2-Dimethylhydrazine co-treated with Folic Acid] results in decreased expression of PNO1 mRNA (PMID 22206623)
- Folic Acid inhibits the reaction [1,2-Dimethylhydrazine results in increased expression of PNP mRNA] (PMID 22206623)
- [1,2-Dimethylhydrazine co-treated with Folic Acid] results in decreased expression of PNPT1 mRNA (PMID 22206623)
- [1,2-Dimethylhydrazine co-treated with Folic Acid] results in decreased expression of PNRC1 mRNA (PMID 22206623)
- [1,2-Dimethylhydrazine co-treated with Folic Acid] results in decreased expression of PNRC2 mRNA (PMID 22206623)
- Folic Acid inhibits the reaction [1,2-Dimethylhydrazine results in increased expression of POLD4 mRNA] (PMID 22206623)
- Folic Acid inhibits the reaction [1,2-Dimethylhydrazine results in increased expression of POLDIP2 mRNA] (PMID 22206623)
- Folic Acid inhibits the reaction [1,2-Dimethylhydrazine results in increased expression of POLE3 mRNA] (PMID 22206623)
- [1,2-Dimethylhydrazine co-treated with Folic Acid] results in decreased expression of POLG mRNA (PMID 22206623)
- [1,2-Dimethylhydrazine co-treated with Folic Acid] results in decreased expression of POLM mRNA (PMID 22206623)
- Folic Acid inhibits the reaction [1,2-Dimethylhydrazine results in increased expression of POLR1A mRNA] (PMID 22206623)
- [1,2-Dimethylhydrazine co-treated with Folic Acid] results in decreased expression of POLR1C mRNA (PMID 22206623)
- Folic Acid inhibits the reaction [1,2-Dimethylhydrazine results in increased expression of POLR1D mRNA] (PMID 22206623)
- [1,2-Dimethylhydrazine co-treated with Folic Acid] results in decreased expression of POLR1H mRNA (PMID 22206623)
- [1,2-Dimethylhydrazine co-treated with Folic Acid] results in decreased expression of POLR1HAS mRNA (PMID 22206623)
- [1,2-Dimethylhydrazine co-treated with Folic Acid] results in decreased expression of POLR2B mRNA (PMID 22206623)
- [1,2-Dimethylhydrazine co-treated with Folic Acid] results in decreased expression of POLR2C mRNA (PMID 22206623)
- [1,2-Dimethylhydrazine co-treated with Folic Acid] results in decreased expression of POLR2D mRNA (PMID 22206623)
- Folic Acid inhibits the reaction [1,2-Dimethylhydrazine results in increased expression of POLR2E mRNA] (PMID 22206623)
- Folic Acid inhibits the reaction [1,2-Dimethylhydrazine results in increased expression of POLR2F mRNA] (PMID 22206623)
- [1,2-Dimethylhydrazine co-treated with Folic Acid] results in decreased expression of POLR2G mRNA (PMID 22206623)
- [1,2-Dimethylhydrazine co-treated with Folic Acid] results in decreased expression of POLR2H mRNA (PMID 22206623)
- [1,2-Dimethylhydrazine co-treated with Folic Acid] results in decreased expression of POLR2I mRNA (PMID 22206623)
- [1,2-Dimethylhydrazine co-treated with Folic Acid] results in decreased expression of POLR2K mRNA (PMID 22206623)
- [1,2-Dimethylhydrazine co-treated with Folic Acid] results in decreased expression of POLR2L mRNA (PMID 22206623)
- [1,2-Dimethylhydrazine co-treated with Folic Acid] results in decreased expression of POLR2M mRNA (PMID 22206623)
- [1,2-Dimethylhydrazine co-treated with Folic Acid] results in increased expression of POLR3B mRNA (PMID 22206623)
- Folic Acid inhibits the reaction [1,2-Dimethylhydrazine results in decreased expression of POLR3C mRNA] (PMID 22206623)
- Folic Acid inhibits the reaction [1,2-Dimethylhydrazine results in increased expression of POLR3E mRNA] (PMID 22206623)
- [1,2-Dimethylhydrazine co-treated with Folic Acid] results in decreased expression of POLR3GL mRNA (PMID 22206623)
- [1,2-Dimethylhydrazine co-treated with Folic Acid] results in decreased expression of POLR3K mRNA (PMID 22206623)
- [1,2-Dimethylhydrazine co-treated with Folic Acid] results in decreased expression of POLRMT mRNA (PMID 22206623)
- [1,2-Dimethylhydrazine co-treated with Folic Acid] results in decreased expression of POMGNT2 mRNA (PMID 22206623)
- [1,2-Dimethylhydrazine co-treated with Folic Acid] results in decreased expression of POMP mRNA (PMID 22206623)
- [1,2-Dimethylhydrazine co-treated with Folic Acid] results in decreased expression of PON3 mRNA (PMID 22206623)
- [1,2-Dimethylhydrazine co-treated with Folic Acid] results in decreased expression of POP5 mRNA (PMID 22206623)
- [1,2-Dimethylhydrazine co-treated with Folic Acid] results in decreased expression of POR mRNA (PMID 22206623)
- [1,2-Dimethylhydrazine co-treated with Folic Acid] results in decreased expression of PPA1 mRNA (PMID 22206623)
- [1,2-Dimethylhydrazine co-treated with Folic Acid] results in decreased expression of PPA2 mRNA (PMID 22206623)
- Folic Acid inhibits the reaction [1,2-Dimethylhydrazine results in decreased expression of PPARA mRNA] (PMID 22206623)
- [1,2-Dimethylhydrazine co-treated with Folic Acid] results in decreased expression of PPARG mRNA (PMID 22206623)
- [1,2-Dimethylhydrazine co-treated with Folic Acid] results in decreased expression of PPCS mRNA (PMID 22206623)
- [1,2-Dimethylhydrazine co-treated with Folic Acid] results in decreased expression of PPDPF mRNA (PMID 22206623)
- [1,2-Dimethylhydrazine co-treated with Folic Acid] results in decreased expression of PPFIA3 mRNA (PMID 22206623)
- [1,2-Dimethylhydrazine co-treated with Folic Acid] results in decreased expression of PPFIBP2 mRNA (PMID 22206623)
- [1,2-Dimethylhydrazine co-treated with Folic Acid] results in increased expression of PPIA mRNA (PMID 22206623)
- [1,2-Dimethylhydrazine co-treated with Folic Acid] results in decreased expression of PPIC mRNA (PMID 22206623)
- [1,2-Dimethylhydrazine co-treated with Folic Acid] results in decreased expression of PPID mRNA (PMID 22206623)
- Folic Acid inhibits the reaction [1,2-Dimethylhydrazine results in increased expression of PPIE mRNA] (PMID 22206623)
- [1,2-Dimethylhydrazine co-treated with Folic Acid] results in decreased expression of PPIF mRNA (PMID 22206623)
- [1,2-Dimethylhydrazine co-treated with Folic Acid] results in increased expression of PPIG mRNA (PMID 22206623)
- [1,2-Dimethylhydrazine co-treated with Folic Acid] results in decreased expression of PPIL2 mRNA (PMID 22206623)
- [1,2-Dimethylhydrazine co-treated with Folic Acid] results in decreased expression of PPIP5K2 mRNA (PMID 22206623)
- [1,2-Dimethylhydrazine co-treated with Folic Acid] results in decreased expression of PPM1A mRNA (PMID 22206623)
- Folic Acid inhibits the reaction [1,2-Dimethylhydrazine results in decreased expression of PPM1B mRNA] (PMID 22206623)
- [1,2-Dimethylhydrazine co-treated with Folic Acid] results in increased expression of PPM1F mRNA (PMID 22206623)
- Folic Acid inhibits the reaction [1,2-Dimethylhydrazine results in increased expression of PPME1 mRNA] (PMID 22206623)
- Folic Acid inhibits the reaction [1,2-Dimethylhydrazine results in increased expression of PPOX mRNA] (PMID 22206623)
- [1,2-Dimethylhydrazine co-treated with Folic Acid] results in decreased expression of PPP1CB mRNA (PMID 22206623)
- [1,2-Dimethylhydrazine co-treated with Folic Acid] results in increased expression of PPP1R11 mRNA (PMID 22206623)
- [1,2-Dimethylhydrazine co-treated with Folic Acid] results in increased expression of PPP1R12A mRNA (PMID 22206623)
- [1,2-Dimethylhydrazine co-treated with Folic Acid] results in increased expression of PPP1R12C mRNA (PMID 22206623)
- [1,2-Dimethylhydrazine co-treated with Folic Acid] results in increased expression of PPP1R13B mRNA (PMID 22206623)
- Folic Acid inhibits the reaction [1,2-Dimethylhydrazine results in increased expression of PPP1R14B mRNA] (PMID 22206623)
- [1,2-Dimethylhydrazine co-treated with Folic Acid] results in increased expression of PPP1R14C mRNA (PMID 22206623)
- [1,2-Dimethylhydrazine co-treated with Folic Acid] results in decreased expression of PPP1R14D mRNA (PMID 22206623)
- Folic Acid inhibits the reaction [1,2-Dimethylhydrazine results in increased expression of PPP1R16A mRNA] (PMID 22206623)
- [1,2-Dimethylhydrazine co-treated with Folic Acid] results in decreased expression of PPP1R2 mRNA (PMID 22206623)
- Folic Acid inhibits the reaction [1,2-Dimethylhydrazine results in increased expression of PPP1R35 mRNA] (PMID 22206623)
- [1,2-Dimethylhydrazine co-treated with Folic Acid] results in decreased expression of PPP1R37 mRNA (PMID 22206623)
- [1,2-Dimethylhydrazine co-treated with Folic Acid] results in increased expression of PPP1R9B mRNA (PMID 22206623)
- [1,2-Dimethylhydrazine co-treated with Folic Acid] results in decreased expression of PPP2CA mRNA (PMID 22206623)
- Folic Acid inhibits the reaction [1,2-Dimethylhydrazine results in increased expression of PPP2R1A mRNA] (PMID 22206623)
- [1,2-Dimethylhydrazine co-treated with Folic Acid] results in increased expression of PPP2R2C mRNA (PMID 22206623)
- [1,2-Dimethylhydrazine co-treated with Folic Acid] results in decreased expression of PPP2R2D mRNA (PMID 22206623)
- [1,2-Dimethylhydrazine co-treated with Folic Acid] results in decreased expression of PPP2R3C mRNA (PMID 22206623)
- Folic Acid inhibits the reaction [1,2-Dimethylhydrazine results in decreased expression of PPP2R5A mRNA] (PMID 22206623)
- [1,2-Dimethylhydrazine co-treated with Folic Acid] results in decreased expression of PPP2R5C mRNA (PMID 22206623)
- [1,2-Dimethylhydrazine co-treated with Folic Acid] results in decreased expression of PPP2R5D mRNA (PMID 22206623)
- [1,2-Dimethylhydrazine co-treated with Folic Acid] results in increased expression of PPP3CB mRNA (PMID 22206623)
- Folic Acid inhibits the reaction [1,2-Dimethylhydrazine results in decreased expression of PPP3R1 mRNA] (PMID 22206623)
- [1,2-Dimethylhydrazine co-treated with Folic Acid] results in decreased expression of PPP4C mRNA (PMID 22206623)
- [1,2-Dimethylhydrazine co-treated with Folic Acid] results in decreased expression of PPT2 mRNA (PMID 22206623)
- [1,2-Dimethylhydrazine co-treated with Folic Acid] results in decreased expression of PPTC7 mRNA (PMID 22206623)
- Folic Acid inhibits the reaction [1,2-Dimethylhydrazine results in increased expression of PQBP1 mRNA] (PMID 22206623)
- Folic Acid inhibits the reaction [1,2-Dimethylhydrazine results in increased expression of PRAF2 mRNA] (PMID 22206623)
- [1,2-Dimethylhydrazine co-treated with Folic Acid] results in increased expression of PRAMEL12 mRNA (PMID 22206623)
- Folic Acid inhibits the reaction [1,2-Dimethylhydrazine results in increased expression of PRCC mRNA] (PMID 22206623)
- [1,2-Dimethylhydrazine co-treated with Folic Acid] results in decreased expression of PRCP mRNA (PMID 22206623)
- [1,2-Dimethylhydrazine co-treated with Folic Acid] results in decreased expression of PRDX1 mRNA (PMID 22206623)
- [1,2-Dimethylhydrazine co-treated with Folic Acid] results in decreased expression of PRDX3 mRNA (PMID 22206623)
- [1,2-Dimethylhydrazine co-treated with Folic Acid] results in decreased expression of PRDX4 mRNA (PMID 22206623)
- Folic Acid inhibits the reaction [1,2-Dimethylhydrazine results in increased expression of PREB mRNA] (PMID 22206623)
- [1,2-Dimethylhydrazine co-treated with Folic Acid] results in decreased expression of PRELID3B mRNA (PMID 22206623)
- [1,2-Dimethylhydrazine co-treated with Folic Acid] results in decreased expression of PREP mRNA (PMID 22206623)
- [1,2-Dimethylhydrazine co-treated with Folic Acid] results in decreased expression of PRIM1 mRNA (PMID 22206623)
- [1,2-Dimethylhydrazine co-treated with Folic Acid] results in decreased expression of PRKAB1 mRNA (PMID 22206623)
- Folic Acid inhibits the reaction [1,2-Dimethylhydrazine results in increased expression of PRKAB2 mRNA] (PMID 22206623)
- Folic Acid inhibits the reaction [1,2-Dimethylhydrazine results in decreased expression of PRKACB mRNA] (PMID 22206623)
- [1,2-Dimethylhydrazine co-treated with Folic Acid] results in decreased expression of PRKAG1 mRNA (PMID 22206623)
- Folic Acid inhibits the reaction [1,2-Dimethylhydrazine results in decreased expression of PRKAG2 mRNA] (PMID 22206623)
- [1,2-Dimethylhydrazine co-treated with Folic Acid] results in decreased expression of PRKAR1A mRNA (PMID 22206623)
- [1,2-Dimethylhydrazine co-treated with Folic Acid] results in decreased expression of PRKAR2B mRNA (PMID 22206623)
- Folic Acid inhibits the reaction [1,2-Dimethylhydrazine results in decreased expression of PRKCA mRNA] (PMID 22206623)
- Folic Acid inhibits the reaction [1,2-Dimethylhydrazine results in increased expression of PRKCD mRNA] (PMID 22206623)
- Folic Acid inhibits the reaction [1,2-Dimethylhydrazine results in decreased expression of PRKCI mRNA] (PMID 22206623)
- [1,2-Dimethylhydrazine co-treated with Folic Acid] results in increased expression of PRKD3 mRNA (PMID 22206623)
- [1,2-Dimethylhydrazine co-treated with Folic Acid] results in decreased expression of PRKRA mRNA (PMID 22206623)
- [1,2-Dimethylhydrazine co-treated with Folic Acid] results in decreased expression of PRKX mRNA (PMID 22206623)
- Folic Acid inhibits the reaction [1,2-Dimethylhydrazine results in decreased expression of PRL3B1 mRNA] (PMID 22206623)
- Folic Acid inhibits the reaction [1,2-Dimethylhydrazine results in increased expression of PRMT1 mRNA] (PMID 22206623)
- [1,2-Dimethylhydrazine co-treated with Folic Acid] results in decreased expression of PRMT2 mRNA (PMID 22206623)
- Folic Acid inhibits the reaction [1,2-Dimethylhydrazine results in increased expression of PRMT5 mRNA] (PMID 22206623)
- Folic Acid inhibits the reaction [1,2-Dimethylhydrazine results in increased expression of PRMT7 mRNA] (PMID 22206623)
- [1,2-Dimethylhydrazine co-treated with Folic Acid] results in decreased expression of PRNP mRNA (PMID 22206623)
- [1,2-Dimethylhydrazine co-treated with Folic Acid] results in decreased expression of PRODH mRNA (PMID 22206623)
- [1,2-Dimethylhydrazine co-treated with Folic Acid] results in decreased expression of PROS1 mRNA (PMID 22206623)
- [1,2-Dimethylhydrazine co-treated with Folic Acid] results in decreased expression of PRPF3 mRNA (PMID 22206623)
- [1,2-Dimethylhydrazine co-treated with Folic Acid] results in decreased expression of PRPF38A mRNA (PMID 22206623)
- [1,2-Dimethylhydrazine co-treated with Folic Acid] results in decreased expression of PRPF39 mRNA (PMID 22206623)
- Folic Acid inhibits the reaction [1,2-Dimethylhydrazine results in increased expression of PRPF40B mRNA] (PMID 22206623)
- [1,2-Dimethylhydrazine co-treated with Folic Acid] results in decreased expression of PRPF6 mRNA (PMID 22206623)
- [1,2-Dimethylhydrazine co-treated with Folic Acid] results in decreased expression of PRPSAP2 mRNA (PMID 22206623)
- [1,2-Dimethylhydrazine co-treated with Folic Acid] results in decreased expression of PRR13 mRNA (PMID 22206623)
- [1,2-Dimethylhydrazine co-treated with Folic Acid] results in decreased expression of PRR14L mRNA (PMID 22206623)
- [1,2-Dimethylhydrazine co-treated with Folic Acid] results in decreased expression of PRR15L mRNA (PMID 22206623)
- Folic Acid inhibits the reaction [1,2-Dimethylhydrazine results in decreased expression of PRR3 mRNA] (PMID 22206623)
- Folic Acid inhibits the reaction [1,2-Dimethylhydrazine results in increased expression of PRRC2A mRNA] (PMID 22206623)
- Folic Acid inhibits the reaction [1,2-Dimethylhydrazine results in decreased expression of PRRC2B mRNA] (PMID 22206623)
- [1,2-Dimethylhydrazine co-treated with Folic Acid] results in decreased expression of PRRG2 mRNA (PMID 22206623)
- Folic Acid inhibits the reaction [1,2-Dimethylhydrazine results in decreased expression of PRRT1 mRNA] (PMID 22206623)
- Folic Acid inhibits the reaction [1,2-Dimethylhydrazine results in decreased expression of PRSS23 mRNA] (PMID 22206623)
- [1,2-Dimethylhydrazine co-treated with Folic Acid] results in decreased expression of PRSS32 mRNA (PMID 22206623)
- [1,2-Dimethylhydrazine co-treated with Folic Acid] results in decreased expression of PRSS36 mRNA (PMID 22206623)
- Folic Acid inhibits the reaction [1,2-Dimethylhydrazine results in decreased expression of PRSS53 mRNA] (PMID 22206623)
- [1,2-Dimethylhydrazine co-treated with Folic Acid] results in decreased expression of PRXL2A mRNA (PMID 22206623)
